Reaction: Coenzyme A + Acetoacetyl-S-(11-t-butyldimethylsilyl)pantetheine <-> Acetyl-CoA + Acetyl-S-(11-t-butyldimethylsilyl)pantetheine (SABIO-RK)

Zoogloea ramigera: acetyl-CoA C-acetyltransferase (EC 2.3.1.9).
  - Acetoacetyl-S-(11-t-butyldimethylsilyl)pantetheine + Coenzyme A => Acetyl-S-(11-t-butyldimethylsilyl)pantetheine + Acetyl-CoA; recombinant; pH 8.1; Vmax 0.01 mol s^-1 g^-1, Km(Acetoacetyl-S-(11-t-butyldimethylsilyl)pantetheine) 7.4e-05 M, kcat/Km(Acetoacetyl-S-(11-t-butyldimethylsilyl)pantetheine) 5.9e+06 M^-1 s^-1, kcat 434 s^-1